A glycan

## Properties
- Mass: 3026.8
- Composition: (Gal)3 (GlcNAc)5 (LFuc)1 (Man)3 (Neu5Ac)3

This glycan is (Gal)3 (GlcNAc)5 (LFuc)1 (Man)3 (Neu5Ac)3.
KEGG glycan G04428

## Cross-references
- CCSD
- GlyTouCan: G50211SY
- JCGGDB: JCGG-STR010941
